Cardiac gene regulatory networks in Drosophila
Cardiac gene regulatory networks in Drosophila. Anton L. Bryantsev, et al. Biochim Biophys Acta. ;1789(4):343-353. PMC2706142, F4

Direct and indirect interactions are shown in solid and dashed lines, respectively. Protein factors are shown as circles; genes are represented as boxes. A. The specification of future eve expression is mediated by the Dpp signaling that activates Smad effectors (Mad and Medea) that oligomerize and positively control tin expression. In parallel, Wg signaling stabilizes the transcription activator Arm and promotes its formation of a complex with the DNAbinding factor Pan and releasing it from a transcription repressor (not shown). Dpp and Wg specify the location of future eve expression as their contribution is equally important and thereby eve activation can be achieved only at Dpp and Wg signals intersection zones (see ); the tin gene is active only in the mesoderm and thereby provides the mesodermal context to eve activation. However, the activity of the transcriptional repressor Anterior open (Aop) puts eve expression on hold (yellow shading). B. Within the cardiac mesoderm, a local activation of the receptor Htl by Pyr or Ths ligands subsequently leads to activation of the MAPK pathway, attendant activation of the transcription factor Pnt, and inactivation of the repressor Aop. The cooperative stimulatory inputs activate eve transcription (green) in small clusters of cardiac mesoderm. C. The final process of singling out a progenitor cell (left side) from adjacent neighboring cells (right side) within a cluster of eve-expressing cells. In the progenitor, the active RTK signaling pathway activates expression of the eve marker gene along with components of the Notch signal: the receptor Notch (N) and its ligand Delta (Dl). Here, the components of the RTK signaling, Htl and Hbr, are also self-maintained, while the Notch receptors are not active (shown in subdued colors) in the absence of Delta received from the neighboring cells. In contrast, neighboring cells receive the Delta signal produced by the progenitor cell, which leads to activation of N and suppression of the RTK signaling (subdued) and most of its targets, including the eve and Delta genes. Meanwhile, the Notch receptor stimulates its own expression to maintain and amplify the N signal. The neighboring cell cannot activate N signaling in the progenitor cell, as its own Delta production is suppressed by active Notch.

Automatic matches of the figure's words to Drosophila melanogaster gene names (unchecked): wg, dpp, pyr, ths, htl, arm, pan, tin, aop, pnt, eve
